Candidate Homo sapiens genes, from OCR of the figure and alias matching: PC, PCSK7, FBN1

Caption: Lipid metabolic pathways involved in heat stress response in Arabidopsis leaves. Lipid groups in bold type were altered significantly under the moderate heat stress conditions of Path 2 of the main experiment (). Lipid groups underlined were changed under severe stress (). The green area represents the chloroplast and its lipids. Lipid groups in red type are increased, those in blue are decreased, and those in black were not measured. The letters “a” to “o” indicate reactions. Dashed lines indicate processes that are less well understood, or less clearly involved in producing the observed lipid changes, in comparison to the solid lines. “a”: Reactions involved in oxidation of galactolipids. The most well-characterized process involves formation of OPDA (or dnOPDA) through a lipoxygenase, allene oxide synthase, allene oxide cyclase, and oxophytodienic acid reductase. This conversion of 18:3 to OPDA (or 16:3 to dnOPDA) was demonstrated to occur while the fatty acid is esterified to the galactolipid []. The processes forming other oxidized galactolipids during heat stress in Arabidopsis leaves are less well-characterized, but they are likely to include the non-enzymatic formation of phytoprostanes [], as well as other enzymatic pathways. “b”: Acylation of MGDG on the 6-position of the galactose ring with a fatty acid coming from DGDG or a second MGDG, catalyzed by AGAP1 []. “c”: Processive galactosylation of MGDG, catalyzed by the galactolipid galactosyltransferase SFR2, to form polygalactolipids, such as TrGDG and TeGDG, and DAG [,]. “d”: Possible formation of DAG from galactolipids by an unknown lipase. This pathway could contribute 16:3 as 18:3/16:3 DAG to the PA, PC, and TAG pools. “e”: Fatty acids can be hydrolyzed from MGDG by acylhydrolases, such as HEAT-SENSITIVE LIPASE, which cleaves the fatty acid (typically 18:3) in the 1-position of MGDG []. “f”: MGMG or DGMG could be hydrolyzed to release fatty acids, but the identity of the gene product catalyzing this reaction is not known. “g” and “h”: The acyl editing pathway for incorporation into and removal of fatty acids from PC. “g” represents LPCAT, which transfers a fatty acid (after activation to acylCoA) to LPC to form PC [], whereas “h” represents an acylhydrolase, acting on PC, resulting in LPC and a fatty acid, or perhaps a reverse LPCAT reaction, resulting in LPC and fatty acyl CoA [,]. The acyl editing cycle can bring new fatty acids into PC. Note that an LPC:LPC transacylase (LPC + LPC to PC + glycerophosphocholine) that could contribute to PC formation via acyl editing has been identified in safflower seeds [,]. “i”: DAG and PC can be interconverted, although when heating stress is severe, PC levels drop while DAG levels rise. PC can be hydrolyzed by a phospholipase C to form DAG, whereas the enzyme that synthesizes PC from DAG, CTP-choline:DAG phosphocholine transferase, can also catalyze the reverse reaction [,]. “j” and “k”: DAG can also be formed from PC via a phospholipase D, possibly by PLDδ [], followed by a PA phosphatase. “l”: TAG is formed during heating by transfer of a fatty acyl chain from PC to DAG, as catalyzed by PDAT1 []. “m”: Hydrolysis of sterol esters to free sterols and fatty acids. Although sterol ester levels drop during heating, the levels of sterol esters in Arabidopsis are low, so this is a minor source of fatty acids and free sterols. “n”: Glucosylation of sterols by transfer of glucose from UDP-glucose by UGT80B1 and UGT80A2, which account for 85–90% of the SG formed [,]. “o”: Acylation of SGs, from an unknown acyl donor, to form ASGs, catalyzed by an unknown enzyme.
Paper: Leaf Lipid Alterations in Response to Heat Stress of Arabidopsis thaliana. Sunitha Shiva, et al. Plants (Basel). 2020 Jul;9(7):845. PMC7412450, Figure 10
Pathway figure: Lipid metabolic pathways involved in heat stress response in Arabidopsis leaves
